Organism: Streptococcus pneumoniae (strain JJA)

Sub-pathway: L-threonine from L-aspartate
Step 4 of 5: Homoserine kinase, gene thrB (SPJ_1260), UniProt C1CEU9, EC 2.7.1.39
  L-homoserine + ATP = O-phospho-L-homoserine + ADP + H(+) [RHEA:13985]
  Location: Cytoplasm
  Evidence for the pathway: by sequence model

Pathway: L-threonine biosynthesis (amino-acid biosynthesis) in Streptococcus pneumoniae (strain JJA).
